NFASC: pathway-derived functional interactions
Reactome functional interaction network. Organism: Homo sapiens.

- NFASC is functionally linked, without direction, to [same complex, shared input] ANK1, CNTN1, CNTNAP1, DCX, KCNQ2, KCNQ3, NRCAM, SCN1B, SCN5A, SDCBP.
- NFASC is functionally linked, without direction, to [same complex] ANK2, SPTA1, SPTAN1, SPTB, SPTBN1, SPTBN2, SPTBN4, SPTBN5.